Kinase-Catalyzed Biotinylation to Map Cell Signaling Pathways: Application to Epidermal Growth Factor Signaling
Kinase-Catalyzed Biotinylation to Map Cell Signaling Pathways: Application to Epidermal Growth Factor Signaling. Vindya Ramanayake-Mudiyanselage, et al. J Proteome Res. ;20(10):4852-4861. PMC8898094, F4

Comprehensive network mapping of the K-BMAPS hits. The 219 hits were assessed using GeneMANIA 3.5.0 application in Cytoscape 3.7.1, Phosida, PhosphositePlus, and the literature for physical and functional relationships with EGFR (red), downstream kinases in the EGFR pathway, or specific biological functions. Hit proteins that are a known substrate or have a direct protein–protein interaction with either EGFR or major EGFR pathway kinases (AKT1, ERK1, PKM, or ILK) are displayed (blue). Proteins that are associated with specific biological functions, such as GTPase-signaling, the Wnt pathway, cell adhesion, ubiquitination, transcription, translation, and cell cycle progression, were also clustered (yellow). Hit proteins that indirectly associated with EGFR are shown in the outer circle of the map (black).

Text mining of the figure suggests these Homo sapiens genes: DBT, TIMM44, HSPA6, BCAP31, DNAJC7, LMAN1, VAT1, TGOLN2, PES1, MRPS2, PPT1, TSLIG3B, PTGES2, TNRC6B, EIF3A, PDCD4, RPL27A, EIF3G, EIF3B, MSN, ZFR, EIF2S2, RBM4, AKT1, HSPA9, AHNAK, VCP, RBBP7, CREBBP, PA2G4, PHB2, LUC7L2, PPP2R1A, GAPDH, DECR1, COPS2, POLR3A, NUP214, POLR2E, MCM6, HSPD1, RPA2, RNPS1, BAG2, EXOSC3, KRT1, CPT1A, EGFR, EIF3F, STOM, ATP2B4, EXOC4, TNPO1, MAGED2, RRP12, LGALS1, RAD50, AP2A1, CD44, PC, MTA2, PCYT1A, SLC7A5, ABCC1, MATR3, MTDH, COG1, FTH1, FDFT1, PLAA, TRMT1L, NSUN2, CLCC1, TNIP1, FAM120A, SLC1A5, SGPL1, ATP2B1, HLA-A, PSMC6, ADRM1, PSMC4, SEL1L, PDHX, VAPA, S100P, DDX6, FMNL2, PDHA1, PKM, PCBP1, SRP14, PRDX2, FUS, RPN1, PGK1, HNRNPK, GMPS, CPS1, DAD1, FOXN2, SND1, MCM3, EIF4G2, RPS3, SF3B1, MAP7, MCM7, NUMA1, CANX, LRRFIP1, E2F8, TRIM28, TCERG1, CCAR2, CAND1, HLTF, ACTB, OTULIN, EP300, NSDHL, COMT, CHD4, NOMO1, SEC22B, SUCLG2, SEC31A, ILK, TECR, PICALM, CDC73, DNAJA2, ITGB1, DDX3X, ACTG1, DHX15, SEC61A1, AKAP8L, CCDC47, ERGIC3, SF3A3, PRPF6, TARDBP, SRRT, CPSF7, SNRPA, PABPN1, CDC5L, PNN, AGPS, MSH6, SCAMP2, IPO9, SEC61B, RAB21, RAB6A, GNA13, OPA1, GAPVD1, DLST, HSDL2, S100A6, PCCA, GPI, AHNAK2, ARCN1, SURF6, TPD52, RUFY1, PLP2, EEF1E1, RPP25
